A drug

Properties:
- Component: Neomycin sulfate, Polymyxin B sulfate

Efficacy:
- Antibacterial

This drug is Neomycin and polymyxin B sulfate.
KEGG drug D11096

Products:
- NEOMYCIN AND POLYMYXIN B SULFATES (XGen Pharmaceuticals DJB)

Comment:
- Product: D11096<US>

Cross-references:
- CAS: 51484-67-4
- PubChem: 376219021
- » Japanese version   » Back
